Organism: Aspergillus flavus NRRL 6541
Core enzymes: PT (PaxC), PPPS

Genes, in cluster order
- atmG (AF111; AAT65717.1): geranylgeranyl pyrophosphate synthase AtmG
- atmC (AF112; AAT65718.1): prenyltransferase AtmC
- atmM (AF113; AAT65719.1): FAD-dependent monooxygenase AtmM

References: PMID 19801473, doi:10.1128/AEM.02146-08

The cluster makes aflatrem (FunBGCs FBGC00476).